A compound

Properties:
- Formula: C18H31N3O13P2
- Exact mass: 559.1332
- Mol weight: 559.40

Reactions:
- Aklavinone + this compound <=> Aclacinomycin T + dTDP (R09331, EC 2.4.1.326)

The compound described above: dTDP-beta-L-rhodosamine
KEGG compound C18643
Also called: dTDP-L-rhodosamine

Cross-references:
- PubChem: 124489317
- ChEBI: 79171
